PreQ1 regulon
Clostridium beijerincki NCIMB 8052, RegPrecise 3

Biological process: Queuosine biosynthesis
Effector: Pre-queuosine1
Regulator family: RF00522
Regulog: PreQ1 - Clostridiaceae
Regulator type: RNA regulatory element
Size: 6 genes in 2 operons
Method: comparative genomics reconstruction; positions are relative to the first gene's start codon

Regulated operons:
Operon queT
  Element: TATAGTCAGTTCGAA... at -272 (score 17.6)
  queT (Cbei_0741): Substrate-specific component QueT (COG4708) of predicted queuosine-regulated ECF transporter
Operon queD-queE-folE-queC-queF
  Element: TACGGACAGTTCATT... at -207 (score 19)
  queD (Cbei_2538): Queuosine biosynthesis QueD, PTPS-I
  queE (Cbei_2539): Queuosine Biosynthesis QueE Radical SAM
  folE (Cbei_2540): GTP cyclohydrolase I (EC 3.5.4.16) type 1
  queC (Cbei_2541): Queuosine Biosynthesis QueC ATPase
  queF (Cbei_2542): NADPH dependent preQ0 reductase
